# SMARCA3 - Annexin A2 - S100-A10 complex
Organism: Mus musculus
Complex Portal accession: CPX-899
Also called: SMARCA3 - Annexin-2 - S100-A10 complex; SMARCA3 - Annexin II - S100-A10 complex; SMARCA3 - Annexin A2 - S100A10 complex; SMARCA3 - Annexin-2 - S100A10 complex; SMARCA3 - Annexin II - S100A10 complex; SMARCA3-p36-p11 complex
Assembly: Heterohexamer

A transcription factor complex that mediates neurogenic and behavioral responses to selective antidepressant serotonin-reuptake inhibitors. The core tetramer of annexin A2 - S100A10 (CPX-898) anchors the complex to the inner nuclear membrane while Hltf/Smarca3 binds to promoter sequences. Hltf's DNA binding affinity is enhanced by the interaction with annexin A2 and S100-A10.

Properties: Pro-35 and Phe-37 of HLTF are essential for binding to the hydrophobic pocket of the core heterotetramer of annexin A2 and S100-A10. Leu-13 of annexin A2 is essential for the interaction with HLTF whereas Leu8 and Leu-11 are essential for its interaction with S100-A10 and HLTF.

Gene Ontology: regulation of neurogenesis (GO:0050767); RNA polymerase II transcription regulatory region sequence-specific DNA binding (GO:0000977); nuclear matrix (GO:0016363); RNA polymerase II transcription factor complex (GO:0090575); mRNA transcription from RNA polymerase II promoter (GO:0042789); positive regulation of transcription from RNA polymerase II promoter (GO:0045944)

Components:
- Anxa2 (Annexin A2, UniProt P07356), 2 copies
- S100a10 (Protein S100-A10, UniProt P08207), 2 copies
- Hltf (DNA-dependent ATPase/E3 ubiquitin-protein ligase HLTF, UniProt Q6PCN7), 2 copies

Evidence: physical interaction evidence used in manual assertion (ECO:0000353); intact:EBI-6874929
References: PMID 11917092, PMID 3126079